A lipid-related gene of Rattus norvegicus (LIPID MAPS Proteome Database).

EC Number: 2.7.1.127
Summary: regulates inositol phosphate metabolism which is required in cell signaling [RGD, Feb 2006]
Catalytic Activity: ATP + 1D-myo-inositol 1,4,5-trisphosphate = ADP + 1D-myo-inositol 1,3,4,5-tetrakisphosphate.
Enzyme Regulation: IP3K is activated by calmodulin.
Similarity: Belongs to the inositol phosphokinase (IPK) family
Subunit: Interacts with DMTN
KEGG pathways: Calcium signaling pathway; Inositol phosphate metabolism; Inositol phosphate metabolism, PI=> PIP2 => Ins(1,4,5)P3 => Ins(1,3,4,5)P4; Metabolic pathways; Phosphatidylinositol signaling system
Reactome pathways: Inositol phosphate metabolism; Metabolism; Synthesis of IP3 and IP4 in the cytosol
GO function: ATP binding (IEA); inositol-1,4,5-trisphosphate 3-kinase activity (IEA)
Domains: Inositol polyphosphate kinase

Together, these records describe Itpkb, inositol-trisphosphate 3-kinase B (Rattus norvegicus).